Pathway figure: Molecular and cellular biology of enhanced cognition
Paper: The molecular and cellular biology of enhanced cognition. Yong-Seok Lee, et al. Nat Rev Neurosci. ;10(2):126-140. PMC2664745, Figure 1
Automatic matches of the figure's words to Homo sapiens gene names (unchecked): BDNF, CDK5, KIF17

Caption: N-methyl-D-aspartate receptor (NMDAR) function can be positively regulated by α calcium calmodulin kinase (αCaMKII) phosphorylation and by the transient activation of cyclin-dependent kinase 5 (Cdk5) through the positive regulator p25. Transport of the NR2B subunit to synaptic sites can be increased by overexpressing the motor protein KIF17. Calpain, possibly modulated by Cdk5, downregulates NR2B by proteolysis. The β3 subunit of voltage-gated calcium channel (VGCC) and the nociceptin receptor ORL1 also negatively regulate NMDAR expression or function by unknown mechanisms. Calcium influx through NMDARs activates αCaMKII, which in turn positively regulates NMDAR and α-amino-3-hydroxy-5-methyl-4-isoxazole propionic acid receptor (AMPAR) function, contributing to the induction and expression of long-term potentiation (LTP), respectively. In addition, neuronal calcium concentration can be regulated by Na+/Ca2+ exchangers (NCXs), which extrude Ca2+ from neurons. Calcium/calmodulin (CaM) activates downstream kinases and phosphatases: it activates adenylyl cyclase (AC) to produce cAMP, which activates protein kinase A (PKA) and eventually regulates cyclic-AMP response-element-binding protein (CREB) activity in the nucleus. By phosphorylating inhibitor-1 (I-1), PKA can antagonize the action of protein phosphatase 1 (PP1), which is activated by the calcium/CaM-activated phosphatase calcineurin (CN). CaM also activates calcium CaM kinase kinase (CaMKK), which in turn activates calcium/CaM kinase IV (CaMKIV), another positive regulator of transcription. Activation of TrkB by brain-derived neurotrophic factor (BDNF) triggers the mitogen-activated protein kinase (MAPK) signalling pathway and ultimately regulates transcription. Sharp and blunted arrows represent positive and negative regulation, respectively. tPA/PS, tissue-type plasminogen activator/plasmin; PDE, phosphodiesterase.
